CellML model, repository ModelEngineering/ExplorerSB: One-dimensional mathematical model of the atrioventricular node including atrio-nodal, nodal, and nodal-his cells

Publication: PMID 19843444

This CellML model runs in both COR and PCEnv to reproduce the published results. The units have been checked and they balance. This version of the CellML model represents the nodal-His (NH) cell. The CellML model has been based on both the published paper and the original C++ code.
ABSTRACT: Mathematical models are a repository of knowledge as well as research and teaching tools. Although action potential models have been developed for most regions of the heart, there is no model for the atrioventricular node (AVN). We have developed action potential models for single atrio-nodal, nodal, and nodal-His cells. The models have the same action potential shapes and refractoriness as observed in experiments. Using these models, together with models for the sinoatrial node (SAN) and atrial muscle, we have developed a one-dimensional (1D) multicellular model including the SAN and AVN. The multicellular model has slow and fast pathways into the AVN and using it we have analyzed the rich behavior of the AVN. Under normal conditions, action potentials were initiated in the SAN center and then propagated through the atrium and AVN. The relationship between the AVN conduction time and the timing of a premature stimulus (conduction curve) is consistent with experimental data. After premature stimulation, atrioventricular nodal reentry could occur. After slow pathway ablation or block of the L-type Ca(2+) current, atrioventricular nodal reentry was abolished. During atrial fibrillation, the AVN limited the number of action potentials transmitted to the ventricle. In the absence of SAN pacemaking, the inferior nodal extension acted as the pacemaker. In conclusion, we have developed what we believe is the first detailed mathematical model of the AVN and it shows the typical physiological and pathophysiological characteristics of the tissue. The model can be used as a tool to analyze the complex structure and behavior of the AVN.
The original paper reference is cited below:
One-dimensional mathematical model of the atrioventricular node including atrio-nodal, nodal, and nodal-his cells, S. Inada, J.C. Hancox, H. Zhang and M.R. Boyett, 2009, Biophysical Journal, 97, 2117-2127. PubMed ID: 19843444

Component membrane
  values: V = -69.7603 millivolt, R = 8314.47 joule per kilomole kelvin, T = 310 kelvin, F = 96485.3 coulomb per mole, C = 2.9e-05 microF, stim_start = 0.1 second, stim_end = 99999 second, stim_period = 1 second, stim_duration = 0.001 second, stim_amplitude = -2 nanoA
  i_Stim = {stim_amplitude if time >= stim_start and time <= stim_end and time - stim_start - floor((time - stim_start) / stim_period) * stim_period <= stim_duration; otherwise 0}
  RTONF = R * T / F
  d(V)/dtime = (-(i_Na + i_CaL + i_to + i_Kr + i_f + i_st + i_K1 + i_NaCa + i_p + i_b + i_ACh + i_Stim)) / C
Component hyperpolarising_activated_current
  values: g_f = 0 microS
  i_f = y * g_f * (V - (-30))
Component hyperpolarising_activated_current_y_gate
  values: y = 0.195841
  y_inf = 1 / (1 + exp((V + 83.19 - (-7.2) * ACh^0.69 / (1.26e-05^0.69 + ACh^0.69)) / 13.56))
  tau_y = 0.25 + 2 * exp((-(V + 70)^2) / 500)
  d(y)/dtime = (y_inf - y) / tau_y
Component rapid_delayed_rectifier_potassium_current
  values: g_Kr = 0.002 microS
  E_K = RTONF * ln(Kc / Ki)
  i_Kr = g_Kr * (0.9 * paf + 0.1 * pas) * pik * (V - E_K)
Component rapid_delayed_rectifier_potassium_current_paf_gate
  values: paf = 0.00141763
  paf_infinity = 1 / (1 + exp((V + 10.22) / (-8.5)))
  tau_paf = 1 / (17 * exp(0.0398 * V) + 0.211 * exp((-0.051) * V))
  d(paf)/dtime = (paf_infinity - paf) / tau_paf
Component rapid_delayed_rectifier_potassium_current_pas_gate
  values: pas = 0.00539772
  pas_infinity = 1 / (1 + exp((V + 10.22) / (-8.5)))
  tau_pas = 0.33581 + 0.90673 * exp((-(V + 10)^2) / 988.05)
  d(pas)/dtime = (pas_infinity - pas) / tau_pas
Component rapid_delayed_rectifier_potassium_current_pik_gate
  values: pik = 0.986382
  pik_infinity = 1 / (1 + exp((V + 4.9) / 15.14)) * (1 - 0.3 * exp((-V^2) / 500))
  alpha_pik = 92.01 * exp((-0.0183) * V)
  beta_pik = 603.6 * exp(0.00942 * V)
  tau_pik = 1 / (alpha_pik + beta_pik)
  d(pik)/dtime = (pik_infinity - pik) / tau_pik
Component time_independent_potassium_current
  values: g_K1 = 0.015 microS
  g_K1_prime = g_K1 * (0.5 + 0.5 / (1 + exp((V + 30) / 5)))
  i_K1 = g_K1_prime * (Kc / (Kc + 0.59))^3 * (V + 81.9) / (1 + exp(1.393 * (V + 81.9 + 3.6) / RTONF))
Component background_current
  values: g_b = 0.002 microS, E_b = -40 millivolt
  i_b = g_b * (V - E_b)
Component sodium_potassium_pump
  values: I_p = 0.1968 nanoA
  i_p = I_p * (Nai / (5.64 + Nai))^3 * (Kc / (0.621 + Kc))^2 * 1.6 / (1.5 + exp((-(V + 60)) / 40))
Component sodium_calcium_exchange_current
  values: kNaCa = 5.916 nanoA, Qci = 0.1369, Qn = 0.4315, Qco = 0, Kci = 0.0207 millimolar, K1ni = 395.3 millimolar, K2ni = 2.289 millimolar, K3ni = 26.44 millimolar, Kcni = 26.44 millimolar, K3no = 4.663 millimolar, K1no = 1628 millimolar, K2no = 561.4 millimolar, Kco = 3.663 millimolar
  do = 1 + Cao / Kco * (1 + exp(Qco * V / RTONF)) + Nao / K1no + Nao^2 / (K1no * K2no) + Nao^3 / (K1no * K2no * K3no)
  k32 = exp(Qn * V / (2 * RTONF))
  k23 = (Nao^2 / (K1no * K2no) + Nao^3 / (K1no * K2no * K3no)) * exp((-Qn) * V / (2 * RTONF)) / do
  k21 = Cao / Kco * exp((-Qco) * V / RTONF) / do
  k34 = Nao / (K3no + Nao)
  di = 1 + Casub / Kci * (1 + exp((-Qci) * V / RTONF) + Nai / Kcni) + Nai / K1ni + Nai^2 / (K1ni * K2ni) + Nai^3 / (K1ni * K2ni * K3ni)
  k41 = exp((-Qn) * V / (2 * RTONF))
  k14 = (Nai^2 / (K1ni * K2ni) + Nai^3 / (K1ni * K2ni * K3ni)) * exp(Qn * V / (2 * RTONF)) / di
  k12 = Casub / Kci * exp((-Qci) * V / RTONF) / di
  k43 = Nai / (K3ni + Nai)
  x1 = k41 * k34 * (k23 + k21) + k21 * k32 * (k43 + k41)
  x2 = k32 * k43 * (k14 + k12) + k41 * k12 * (k34 + k32)
  x3 = k14 * k43 * (k23 + k21) + k12 * k23 * (k43 + k41)
  x4 = k23 * k34 * (k14 + k12) + k14 * k21 * (k34 + k32)
  i_NaCa = kNaCa * (x2 * k21 - x1 * k12) / (x1 + x2 + x3 + x4)
Component fast_sodium_current
  values: g_Na = 5e-07 microlitre per second
  E_Na = RTONF * ln(Nao / Nai)
  i_Na = g_Na * m^3 * (0.635 * h1 + 0.365 * h2) * Nao * V * F / RTONF * (exp((V - E_Na) / RTONF) - 1) / (exp(V / RTONF) - 1)
Component fast_sodium_current_m_gate
  values: m = 0.0132201, delta_m = 1e-05 millivolt
  E0_m = V + 44.4
  alpha_m = {(-460) * (-12.673) / exp(E0_m / (-12.673)) if abs(E0_m) < delta_m; otherwise (-460) * E0_m / (exp(E0_m / (-12.673)) - 1)}
  beta_m = 18400 * exp(E0_m / (-12.673))
  d(m)/dtime = alpha_m * (1 - m) - beta_m * m
Component fast_sodium_current_h1_gate
  values: h1 = 0.706623
  alpha_h1 = 44.9 * exp((V + 66.9) / (-5.57))
  beta_h1 = 1491 / (1 + 323.3 * exp((V + 94.6) / (-12.9)))
  h1_inf = alpha_h1 / (alpha_h1 + beta_h1)
  tau_h1 = 0.03 / (1 + exp((V + 40) / 6)) + 0.00035
  d(h1)/dtime = (h1_inf - h1) / tau_h1
Component fast_sodium_current_h2_gate
  values: h2 = 0.701627
  alpha_h2 = 44.9 * exp((V + 66.9) / (-5.57))
  beta_h2 = 1491 / (1 + 323.3 * exp((V + 94.6) / (-12.9)))
  h2_inf = alpha_h2 / (alpha_h2 + beta_h2)
  tau_h2 = 0.12 / (1 + exp((V + 60) / 2)) + 0.00295
  d(h2)/dtime = (h2_inf - h2) / tau_h2
Component L_type_calcium_current
  values: g_CaL = 0.021 microS, E_CaL = 62.1 millivolt
  i_CaL = g_CaL * d * (0.675 * f + 0.325 * f2) * (V - E_CaL) * (1 - i_ACh * ACh / (9e-05 + ACh) / 1)
Component L_type_calcium_current_d_gate
  values: d = 4.235e-05, act_shift = 0 millivolt, slope_factor_act = -6.61 millivolt
  alpha_d = (-26.12) * (V + 35) / (exp((V + 35) / (-2.5)) - 1) + (-78.11) * V / (exp((-0.208) * V) - 1)
  beta_d = 10.52 * (V - 5) / (exp(0.4 * (V - 5)) - 1)
  d_inf = 1 / (1 + exp((V - (-3.2 + act_shift)) / slope_factor_act))
  tau_d = 1 / (alpha_d + beta_d)
  d(d)/dtime = (d_inf - d) / tau_d
Component L_type_calcium_current_f_gate
  values: f = 0.998435, inact_shift = -5 millivolt
  f_inf = 1 / (1 + exp((V - (-24 + inact_shift)) / 6.31))
  tau_f = 0.01 + 0.1539 * exp((-(V + 40)^2) / 185.67)
  d(f)/dtime = (f_inf - f) / tau_f
Component L_type_calcium_current_f2_gate
  values: f2 = 0.998424, inact_shift = -5 millivolt
  f2_inf = 1 / (1 + exp((V - (-24 + inact_shift)) / 6.31))
  tau_f2 = 0.06 + 0.48076 * 2.25 * exp((-(V - (-40))^2) / 138.04)
  d(f2)/dtime = (f2_inf - f2) / tau_f2
Component transient_outward_potassium_current
  values: g_to = 0.014 microS
  i_to = g_to * r * (0.45 * q_fast + 0.55 * q_slow) * (V - E_K)
  E_K = RTONF * ln(Kc / Ki)
Component transient_outward_potassium_current_r_gate
  values: r = 0.00894826
  d(r)/dtime = (r_infinity - r) / tau_r
  r_infinity = 1 / (1 + exp((V - 7.44) / (-16.4)))
  tau_r = 0.000596 + 0.003118 / (1.037 * exp(0.09 * (V + 30.61)) + 0.396 * exp((-0.12) * (V + 23.84)))
Component transient_outward_potassium_current_qfast_gate
  values: q_fast = 0.994838
  d(q_fast)/dtime = (qfast_infinity - q_fast) / tau_qfast
  qfast_infinity = 1 / (1 + exp((V + 33.8) / 6.12))
  tau_qfast = 0.01266 + 4.72716 / (1 + exp((V + 154.5) / 23.96))
Component transient_outward_potassium_current_qslow_gate
  values: q_slow = 0.427382
  d(q_slow)/dtime = (qslow_infinity - q_slow) / tau_qslow
  qslow_infinity = 1 / (1 + exp((V + 33.8) / 6.12))
  tau_qslow = 0.1 + 4 * exp((-(V + 65)^2) / 500)
Component sustained_outward_potassium_current
  values: E_st = -37.4 millivolt, g_st = 0 microS
  i_st = g_st * qa * qi * (V - E_st)
Component sustained_outward_potassium_current_qa_gate
  values: qa = 0.0910882
  d(qa)/dtime = (qa_infinity - qa) / tau_qa
  qa_infinity = 1 / (1 + exp((V - (-49.1)) / (-8.98)))
  alpha_qa = 1 / (0.15 * exp((-V) / 11) + 0.2 * exp((-V) / 700))
  beta_qa = 1 / (16 * exp(V / 8) + 15 * exp(V / 50))
  tau_qa = 0.001 / (alpha_qa + beta_qa)
Component sustained_outward_potassium_current_qi_gate
  values: qi = 0.890389
  d(qi)/dtime = (qi_infinity - qi) / tau_qi
  alpha_qi = 0.1504 / (3100 * exp(V / 13) + 700 * exp(V / 70))
  beta_qi = 0.1504 / (95 * exp((-V) / 10) + 50 * exp((-V) / 700)) + 0.000229 / (1 + exp((-V) / 5))
  qi_infinity = alpha_qi / (alpha_qi + beta_qi)
  tau_qi = 0.001 / (alpha_qi + beta_qi)
Component acetylcholine_sensitive_current
  values: g_ACh_max = 0.0198 microS, ACh = 0 millimolar, K_ACh = 0.00035 millimolar
  g_ACh = g_ACh_max * achf * achs * ACh^1.5 / (K_ACh^1.5 + ACh^1.5)
  i_ACh = g_ACh * Kc / (10 + Kc) * (V - E_K) / (1 + exp((V - E_K - 140) / (2.5 * RTONF)))
Component acetylcholine_sensitive_current_achf_gate
  values: achf = 0.742428, alpha_achf = 73.1 per second
  beta_achf = 120 / (1 + exp((-(V + 50)) / 15))
  d(achf)/dtime = alpha_achf * (1 - achf) - beta_achf * achf
Component acetylcholine_sensitive_current_achs_gate
  values: achs = 0.746918, alpha_achs = 3.7 per second
  beta_achs = 5.82 / (1 + exp((-(V + 50)) / 15))
  d(achs)/dtime = alpha_achs * (1 - achs) - beta_achs * achs
Component extracellular_sodium_concentration
  values: Nao = 140 millimolar
Component intracellular_sodium_concentration
  values: Nai = 8 millimolar
Component extracellular_calcium_concentration
  values: Cao = 2 millimolar
Component intracellular_calcium_concentration
  values: Cai = 3.73317e-05 millimolar, Casub = 3.27336e-05 millimolar, V_cell = 4.39823e-06 micrometre3, Ca_up = 0.818672 millimolar, Ca_rel = 0.682159 millimolar, P_rel = 1805.6 per second, K_up = 0.0006 millimolar, tau_tr = 0.06 second, f_TC = 0.00739584, f_TMC = 0.133774, f_TMM = 0.765246, f_CMi = 0.0154714, f_CMs = 0.0135768, f_CQ = 0.449992, f_CSL = 1.21722e-05
  i_diff = (Casub - Cai) / 4e-05
  i_up = 5 / (1 + K_up / Cai)
  i_tr = (Ca_up - Ca_rel) / tau_tr
  i_rel = P_rel * (Ca_rel - Casub) / (1 + (0.0012 / Casub)^2)
  d(Ca_up)/dtime = i_up - i_tr * V_rel / V_up
  V_up = 0.0116 * V_cell
  d(Ca_rel)/dtime = i_tr - i_rel - 10 * diff_f_CQ
  V_rel = 0.0012 * V_cell
  d(Cai)/dtime = (i_diff * V_sub - i_up * V_up) / Vi - (0.045 * diff_f_CMi + 0.031 * diff_f_TC + 0.062 * diff_f_TMC)
  d(Casub)/dtime = ((-(i_CaL - 2 * i_NaCa)) / (2 * F) + i_rel * V_rel) / V_sub - i_diff - 0.045 * diff_f_CMs - 0.031 / 1.2 * diff_f_CSL
  Vi = 0.46 * V_cell - V_sub
  V_sub = 0.01 * V_cell
  diff_f_TC = 88800 * Cai * (1 - f_TC) - 446 * f_TC
  d(f_TC)/dtime = diff_f_TC
  diff_f_TMC = 227700 * Cai * (1 - f_TMC - f_TMM) - 7.51 * f_TMC
  d(f_TMC)/dtime = diff_f_TMC
  diff_f_TMM = 2277 * 2.5 * (1 - f_TMC - f_TMM) - 751 * f_TMM
  d(f_TMM)/dtime = diff_f_TMM
  diff_f_CMi = 227700 * Cai * (1 - f_CMi) - 542 * f_CMi
  d(f_CMi)/dtime = diff_f_CMi
  diff_f_CMs = 227700 * Casub * (1 - f_CMs) - 542 * f_CMs
  d(f_CMs)/dtime = diff_f_CMs
  diff_f_CQ = 534 * Ca_rel * (1 - f_CQ) - 445 * f_CQ
  d(f_CQ)/dtime = diff_f_CQ
  diff_f_CSL = 0.001 * (115 * Casub * (1 - f_CSL) - 1000 * f_CSL)
  d(f_CSL)/dtime = diff_f_CSL
Component extracellular_potassium_concentration
  values: Kc = 5.4 millimolar
Component intracellular_potassium_concentration
  values: Ki = 140 millimolar